# rex regulon

Organism: Bacillus subtilis 168
Source: SubtiWiki

transcriptional repressor

Repressed targets (13):
Operon yjlC-ndh
  - yjlC (BSU_12280), essential subunit of NADH dehydrogenase Ndh-YjlC
  - ndh (BSU_12290), NADH dehydrogenase (Menaquinone 7 & no proton)
Operon ldh-lctP
  - ldh (BSU_03050), L-lactate dehydrogenase
  - lctP (BSU_03060), L-lactate permease
- ywcJ (BSU_38060), unknown
- roxS (BSU_misc_RNA_67), trans-acting regulatory RNA
Operon cydA-cydB-cydC-cydD
  - cydA (BSU_38760), cytochrome bd ubiquinol oxidase (subunit I), high affinity terminal oxidase
  - cydB (BSU_38750), cytochrome bd ubiquinol oxidase (subunit II), high affinity terminal oxidase
  - cydC (BSU_38740), ABC transporter  (membrane protein)
  - cydD (BSU_38730), ABC transporter  (ATP-binding protein)
Operon alsS-alsD
  - alsS (BSU_36010), acetolactate synthase
  - alsD (BSU_36000), acetolactate decarboxylase
- hemZ (BSU_09840), coproporphyrinogen III oxidase

Regulator gene: transcription repressor of cydABCD and yjlC-ndh expression
Function: regulation of fermentation and anaerobic respiration
Locus: BSU_05970
